Fdft1, farnesyl diphosphate farnesyl transferase 1 (Rattus norvegicus)
============================================================

Lipid-related gene in the LIPID MAPS Proteome Database (LMP012613). Gene ID 29580. UniProt Q02769.

Alternate names: squalene synthase; SS; SQS; squalene synthetase; FPP:FPP farnesyltransferase; farnesyl diphosphate farnesyltransferase; farnesyl-diphosphate farnesyltransferase;
Map Location: 15p12
EC Number: 2.5.1.21
Summary: catalyzes the conversion of trans-farnesyl diphosphate to squalene; plays a role in biosynthesis of cholesterol and of isoprenoids [RGD, Feb 2006]
Catalytic Activity: 2 farnesyl diphosphate + NAD(P)H = squalene + 2 diphosphate + NAD(P)(+).
Cofactor: Name=Mg(2+); Xref=ChEBI:CHEBI:18420;
Disruption Phenotype: Hypomorphic mutations in the Lss gene and in this gene were identified, as well as a null mutation in the Lss gene. Cataract onset is associated with the specific combination of Lss and Fdft1 mutant alleles that decrease cholesterol levels in cataractous lenses to about 57% of normal. Cholesterol insufficiency may cause the deficient proliferation of lens epithelial cells in Shumiya cataract rats, resulting in the loss of homeostatic epithelial cell control of the underlying fiber cells and ultimately cataractogenesis
Function: Critical branch point enzyme of isoprenoid biosynthesis that is thought to regulate the flux of isoprene intermediates through the sterol pathway.
Pathway: Terpene metabolism; lanosterol biosynthesis; lanosterol from farnesyl diphosphate: step 1/3.
Similarity: Belongs to the phytoene/squalene synthase family
Subcellular Location: Endoplasmic reticulum membrane ; Multi-pass membrane protein .
KEGG pathways: Metabolic pathways; Steroid biosynthesis
Reactome pathways: Activation of gene expression by SREBF (SREBP); Cholesterol biosynthesis; Fatty acid, triacylglycerol, and ketone body metabolism; Metabolism; Metabolism of lipids and lipoproteins; PPARA activates gene expression; Regulation of cholesterol biosynthesis by SREBP (SREBF); Regulation of lipid metabolism by Peroxisome proliferator-activated receptor alpha (PPARalpha)
GO function: farnesyl-diphosphate farnesyltransferase activity (IDA); oxidoreductase activity (IEA); squalene synthase activity (IEA)
GO process: cholesterol biosynthetic process (IMP); farnesyl diphosphate metabolic process (IMP); isoprenoid biosynthetic process (IEA)
GO component: endoplasmic reticulum (IEA); integral component of membrane (IEA); intracellular membrane-bounded organelle (IDA)
Domains: Farnesyl-diphosphate farnesyltransferase; Isoprenoid synthase domain; Squalene/phytoene synthase; Squalene/phytoene synthase, conserved site